MNXR107869: 2-furoate:CoA ligase (AMP-forming)

Reaction: diphosphate (MNXM11) + 2-furoyl-CoA (MNXM2321) + AMP (MNXM728294) = ATP (MNXM3) + 2-furoate (MNXM4290) + CoA (MNXM727276)
Mass and charge balanced.
EC numbers: 6.2.1.31 (2-furoate--CoA ligase)

The same reaction in each source database:
- KEGG R02986 (2-furoate:CoA ligase (AMP-forming)): ATP + 2-Furoate + CoA <=> AMP + Diphosphate + 2-Furoyl-CoA
- MetaCyc 2-FUROATE--COA-LIGASE-RXN: coenzyme A + 2-furoate + ATP => 2-furoyl-CoA + diphosphate + AMP
- Rhea 19269: 2-furoate + ATP + CoA = 2-furoyl-CoA + AMP + diphosphate
- ModelSEED rxn02140 (2-Furoate:CoA ligase (AMP-forming); 2-furoate-CoA ligase; 2-furoate:CoA ligase (AMP-forming); 2-furoyl coenzyme A synthetase; R02986): ATP + CoA + 2-Furoate = PPi + AMP + H+ + 2-Furoyl-CoA
